ATP-binding cassette, subfamily B, bacterial HlyB/CyaB
KEGG ortholog K11004
Symbol: hlyB, cyaB

[Pathways]
ABC transporters (map02010)
Bacterial secretion system (map03070)
Pertussis (map05133)

[Modules]
Pertussis pathogenicity signature, T1SS (M00575)

[Functional classification]
KEGG Orthology (KO) > Brite Hierarchies > Protein families: signaling and cellular processes > Transporters
KEGG Orthology (KO) > Brite Hierarchies > Protein families: signaling and cellular processes > Secretion system
Transporters > ABC transporters, eukaryotic type > ABCB (MDR/TAP) subfamily > ABCB-BAC subgroup
Secretion system > Type I secretion system > alpha-Hemolysin/cyclolysin transporter

[Genes in model organisms]
Synechocystis sp. PCC 6803: hlyB

[Cross-references]
COG: COG2274
TC: 3.A.1.109

[References]
Frey J and Kuhnert P. RTX toxins in Pasteurellaceae. Int J Med Microbiol 292:149-58 (2002) doi:10.1078/1438-4221-00200
Juranka P et al. Characterization of the hemolysin transporter, HlyB, using an epitope insertion. J Biol Chem 267:3764-70 (1992) PMID:1371277
